Organism: Homo sapiens
Type: enzyme
General function: Involved in fibroblast growth factor receptor binding
Specific function: The heparin-binding growth factors are angiogenic agents in vivo and are potent mitogens for a variety of cell types in vitro. There are differences in the tissue distribution and concentration of these 2 growth factors
Domains: FGF (PF00167)

## Associated metabolites
Heparin; Pentosan Polysulfate (PMID 8867461, 8946244, 17071728); Amlexanox (PMID 16300395)

## Gene Ontology
Function: binding; protein binding; receptor binding; growth factor activity

## References
PMID 14702039, PMID 15489334, PMID 15372022, PMID 10830168, PMID 11069186, PMID 10618369, PMID 14732692, PMID 9655399, PMID 3964259, PMID 3732516, PMID 1885605, PMID 1702556, PMID 3523756, PMID 2590193, PMID 2474753, PMID 1693186, PMID 1717925, PMID 1372643, PMID 7504343, PMID 2393407, PMID 2427112, PMID 3527167, PMID 3778488, PMID 8652550, PMID 11847269, PMID 7521397, PMID 8950275, PMID 9719643

Protein: Heparin-binding growth factor 1 (gene FGF1, UniProt P05230, HMDBP02395, locus 5q31); also called Acidic fibroblast growth factor, Beta-endothelial cell growth factor, ECGF-beta, HBGF-1, aFGF